Candidate Homo sapiens genes, from OCR of the figure and alias matching: WLS, RNF43, ZNRF3, USP8, CYLD, CTNNB1, APC, SMURF2, SMURF1, USP14, RNF146, USP15, JADE1

Caption: Ubiquitin modifications in the WNT/β-catenin pathway. When WNT signaling is inactivated, β-catenin is phosphorylated (pβ-catenin) in the cytoplasm by the Axin/APC complex and degraded by Jade-1 and β-TrCP. Upon stimulation, WNT binds to the receptor Frizzled and the coreceptors LRP5/6, recruits Dvl and inhibits the Axin/APC complex, leading to the translocation of high levels of cytosolic β-catenin into the nucleus. Fz is ubiquitinated by ZNRF3 and RNF43 and deubiquitinated by USP8. Dvl is deubiquitinated by CYLD and USP14. Axin is degraded by RNF146, Smurf2, and Smurf1. APC is ubiquitinated by HectD1 and deubiquitinated by USP15. Rad6B and EDD ubiquitinate β-catenin; Jade-1 also ubiquitinates β-catenin in the nucleus.
Paper: Ubiquitination in Scleroderma Fibrosis and Its Treatment. Ying Long, et al. Front Immunol. 2018;9:2383. PMC6199354, Figure 2
Pathway figure: Ubiquitin modifications in the WNT/Beta-catenin pathway
